EC 1.1.3.13: alcohol oxidase (BRENDA) (part 4 of 5)

Protein in Comamonas sp.: studied in [Jadhav 2009]
Natural substrates and products in Comamonas sp.: isopropanol + O2 -> 2-propanone + H2O2 [Jadhav 2009]
Substrates and products in Comamonas sp.: ethanol + O2 -> acetaldehyde + H2O2 [Jadhav 2009]; hydroxyquinone + O2 -> ? [Jadhav 2009]; indole + O2 -> ? [Jadhav 2009]; L-DOPA + O2 -> ? [Jadhav 2009]; L-tryptophan + O2 -> ? [Jadhav 2009]; n-propanol + O2 -> n-propanal + H2O2 (maximum specific activity with n-propanol) [Jadhav 2009]; veratryl alcohol + O2 -> ? [Jadhav 2009]; xylidine + O2 -> ? (lowest specific activity with xylidine) [Jadhav 2009]
Cofactors in Comamonas sp.: FAD [Jadhav 2009]
Inhibitors (-) in Comamonas sp.: Cd2+ (65% residual activity at 0.5 mM) [Jadhav 2009]; Cu2+ (15% residual activity at 0.5 mM) [Jadhav 2009]; dithiothreitol (85% residual activity at 0.5 mM) [Jadhav 2009]; EDTA (75% residual activity at 0.5 mM) [Jadhav 2009]; Hg2+ (52% residual activity at 0.5 mM) [Jadhav 2009]; K+ (75% residual activity at 0.5 mM) [Jadhav 2009]; L-cysteine (70% residual activity at 0.5 mM) [Jadhav 2009]; Mg2+ (90% residual activity at 0.5 mM) [Jadhav 2009]; Mn2+ (62% residual activity at 0.5 mM) [Jadhav 2009]; not inhibited by Ba2+, Ca2+, and Na+ [Jadhav 2009]; Sodium azide (the enzyme is completely inhibited by 0.5 mM sodium azide) [Jadhav 2009]; Zn2+ (35% residual activity at 0.5 mM) [Jadhav 2009]
Specific activity in Comamonas sp.: the specific activity of the crude enzyme and after 13.9fold purification is 0.064 and 0.89 units/mg, respectively, using veratryl alcohol as substrate at pH 3.0 and 65°C. The substrate specificity of the VAO enzyme is 1.64 units/mg for n-propanol, 1.43 units/mg for veratryl alcohol, 0.48 units/mg for ethanol, 0.36 units/mg for L-dopa, 0.34 units/mg for indole and hydroxyquinone, 0.28 units/mg for L-tryptophan, and 0.03 units/mg for xylidine. One unit of an enzyme activity is defined as a change in absorbance unit/min/mg protein [Jadhav 2009]
Molecular weight in Comamonas sp.: 66000 Da (SDS-PAGE) [Jadhav 2009]
pH optimum in Comamonas sp.: 3 [Jadhav 2009]
Temperature optimum in Comamonas sp.: 65 °C (at pH 3.0) [Jadhav 2009]
Thermal stability in Comamonas sp.: 37 °C (the enzyme loses its activity after 5 h and 15 h at pH 3.0 and pH 7.0, respectively) [Jadhav 2009]
Purification in Comamonas sp.: DEAE-cellulose column chromatography and Biogel P-100 gel filtration [Jadhav 2009]
Application in Comamonas sp.: degradation (the purified enzyme is able to decolorize textile dyes, Red HE7B (57.5%) and Direct Blue GLL (51.09%) within 15 h at 0.04 nm/ml concentration) [Jadhav 2009]
Names used in Comamonas sp.: VAO [Jadhav 2009]; veratryl alcohol oxidase [Jadhav 2009]

Protein in Candida sp. (in: Saccharomycetales): studied in [Yamada 1979]
Natural substrates and products in Candida sp. (in: Saccharomycetales): methanol + O2 -> formaldehyde + H2O2 (key enzyme of methanol metabolism) [Yamada 1979]
Substrates and products in Candida sp. (in: Saccharomycetales): 1-pentanol + O2 -> n-pentanal + H2O2 (21% of the activity with methanol) [Yamada 1979]; 2-propen-1-ol + O2 -> 2-propen-1-al + H2O2 (82% of the activity with methanol) [Yamada 1979]; ethanol + O2 -> acetaldehyde + H2O2 (82% of the activity with methanol) [Yamada 1979]; formaldehyde + O2 -> formate + H2O2 (23% of the activity with methanol) [Yamada 1979]; isopropanol + O2 -> 2-propanone + H2O2 (21% of the activity with methanol) [Yamada 1979]; methanol + O2 -> formaldehyde + H2O2 [Yamada 1979]; n-butanol + O2 -> n-butanal + H2O2 (27% of the activity with methanol) [Yamada 1979]; n-propanol + O2 -> n-propanal + H2O2 (38% of the activity with methanol) [Yamada 1979]
Cofactors in Candida sp. (in: Saccharomycetales): FAD (1 mol FAD per mol of subunit) [Yamada 1979]
Inhibitors (-) in Candida sp. (in: Saccharomycetales): 1,10-phenanthroline (1 mM, 56% loss of activity) [Yamada 1979]; Cd2+ (1 mM, 48% inhibition) [Yamada 1979]; Cu2+ (1 mM, 86% inhibition) [Yamada 1979]; Hg2+ (0.1 mM, complete inhibition) [Yamada 1979]; KCN (1 mM 56% inhibition) [Yamada 1979]; Mercuric acetate (0.1 mM, complete inhibition) [Yamada 1979]; Mo6+ (1 mM, 94% inhibition) [Yamada 1979]; PCMB (0.1 mM; 39% inhibition) [Yamada 1979]; phenylhydrazine (1 mM, complete inhibition) [Yamada 1979]
KM in Candida sp. (in: Saccharomycetales): 0.019 mM for methanol [Yamada 1979]; 0.13 mM for ethanol [Yamada 1979]
Specific activity in Candida sp. (in: Saccharomycetales): 2.8 µmol/min/mg [Yamada 1979]
Subunits in Candida sp. (in: Saccharomycetales): octamer (8 * 65000, SDS-PAGE) [Yamada 1979]
Molecular weight in Candida sp. (in: Saccharomycetales): 65000 Da (8 * 65000, SDS-PAGE) [Yamada 1979]; 520000 Da (equilibrium sedimentation) [Yamada 1979]
pH optimum in Candida sp. (in: Saccharomycetales): 7.5 [Yamada 1979]
Temperature optimum in Candida sp. (in: Saccharomycetales): 37.5 °C [Yamada 1979]
pH stability in Candida sp. (in: Saccharomycetales): 6-8 (30 min, 45 min, stable) [Yamada 1979]
Thermal stability in Candida sp. (in: Saccharomycetales): 30 °C (10 min, stable) [Yamada 1979]; 60 °C (10 min, complete inactivation) [Yamada 1979]

Protein in Gloeophyllum trabeum: AOX (A8DPS4) [Daniel 2007]
Natural substrates and products in Gloeophyllum trabeum: methanol + O2 -> formaldehyde + H2O2 (possible role for AOX as a major source of H2O2) [Daniel 2007]
Substrates and products in Gloeophyllum trabeum: 1-butanol + O2 -> n-butanal + H2O2 (54% of the activity with methanol) [Daniel 2007]; 1-pentanol + O2 -> n-pentanal + H2O2 (22% of the activity with methanol) [Daniel 2007]; 1-propanol + O2 -> n-propanal + H2O2 (73% of the activity with methanol) [Daniel 2007]; 2-methyl-1-propanol + O2 -> butan-2-one + H2O2 (7% of the activity with methanol) [Daniel 2007]; 3-methyl-1-butanol + O2 -> 3-methylbutanal + H2O2 (7% of the activity with methanol) [Daniel 2007]; allylalcohol + O2 -> acrolein + H2O2 (93% of the activity with methanol) [Daniel 2007]; benzyl alcohol + O2 -> benzaldehyde + H2O2 (9% of the activity with methanol) [Daniel 2007]; ethanol + O2 -> acetaldehyde + H2O2 (94% of the activity with methanol) [Daniel 2007]; methanol + O2 -> formaldehyde + H2O2 [Daniel 2007]
Cofactors in Gloeophyllum trabeum: FAD (noncovalently bonded) [Daniel 2007]
KM in Gloeophyllum trabeum: 2.3 mM for methanol [Daniel 2007]
kcat in Gloeophyllum trabeum: 15.6 s-1 for methanol [Daniel 2007]
Specific activity in Gloeophyllum trabeum: 12 µmol/min/mg [Daniel 2007]
Localisation in Gloeophyllum trabeum: cell wall (the enzyme is localized in the hyphal periplasmic space and wall and on extracellular tripartite membranes and slime, while there is no labeling of hyphal peroxisomes. AOX is associated with membranous or slime structures secreted by hyphae in wood fiber lumina and within the secondary cell walls of degraded wood fibers) [Daniel 2007]; extracellular (the enzyme is localized in the hyphal periplasmic space and wall and on extracellular tripartite membranes and slime, while there is no labeling of hyphal peroxisomes. AOX is associated with membranous or slime structures secreted by hyphae in wood fiber lumina and within the secondary cell walls of degraded wood fibers) [Daniel 2007]; periplasmic space (the enzyme is localized in the hyphal periplasmic space and wall and on extracellular tripartite membranes and slime, while there is no labeling of hyphal peroxisomes. AOX is associated with membranous or slime structures secreted by hyphae in wood fiber lumina and within the secondary cell walls of degraded wood fibers) [Daniel 2007]
Source tissue in Gloeophyllum trabeum: hypha (the enzyme is localized in the hyphal periplasmic space and wall and on extracellular tripartite membranes and slime, while there is no labeling of hyphal peroxisomes. AOX is associated with membranous or slime structures secreted by hyphae in wood fiber lumina and within the secondary cell walls of degraded wood fibers) [Daniel 2007]; mycelium [Daniel 2007]
Post-translational modification in Gloeophyllum trabeum: no glycoprotein [Daniel 2007]
Subunits in Gloeophyllum trabeum: octamer (8 * 72400, SDS-PAGE) [Daniel 2007]
Molecular weight in Gloeophyllum trabeum: 72400 Da (8 * 72400, SDS-PAGE) [Daniel 2007]; 628000 Da (equilibrium ultracentrifugation) [Daniel 2007]
pH optimum in Gloeophyllum trabeum: 6-10 (broad optimum) [Daniel 2007]
pH range in Gloeophyllum trabeum: no activity detectable at pH 5.0 and at pH 12.0 [Daniel 2007]; 5.5 (16% of maximal activity) [Daniel 2007]
pI in Gloeophyllum trabeum: 5.3 (isoelectric focusing) [Daniel 2007]
pH stability in Gloeophyllum trabeum: 7-11 (pH stability optimum on the alkaline side in the range of pH 7 to 11. 80% of maximum stability at pH 9) [Daniel 2007]
Stability in Gloeophyllum trabeum: rapid freezing at -80°C and thawing has no significant effect on the enzymes activity [Daniel 2007]
Storage in Gloeophyllum trabeum: 4°C, 1 week storage of the sterile-filtered purified enzyme in 20 mM sodium phosphate (pH 7.5) results in a 68% loss of activity [Daniel 2007]

Protein in Ogataea thermomethanolica (nom. inval.): A0A067YIW8 [Mangkorn 2019, Mangkorn 2018]
Substrates and products in Ogataea thermomethanolica (nom. inval.): 1-butanol + O2 -> butanal + H2O2 [Mangkorn 2019, Mangkorn 2018]; 1-pentanol + O2 -> pentanal + H2O2 [Mangkorn 2019, Mangkorn 2018]; 1-propanol + O2 -> propanal + H2O2 [Mangkorn 2019, Mangkorn 2018]; ethanol + O2 -> acetaldehyde + H2O2 [Mangkorn 2019, Mangkorn 2018]; methanol + O2 -> formaldehyde + H2O2 [Mangkorn 2019, Mangkorn 2018]; very poor substrates: 1-hexanol, 1-octanol, 2-propanol, t-butanol, 3-pentanol, 3-methyl-1-butanol, glycerol [Mangkorn 2018]
KM in Ogataea thermomethanolica (nom. inval.): 0.27 mM for methanol (pH 7.5, 30°C) [Mangkorn 2018]; 5.41 mM for ethanol (pH 7.5, 30°C) [Mangkorn 2018]; 24.91 mM for 1-propanol (pH 7.5, 30°C) [Mangkorn 2018]
kcat in Ogataea thermomethanolica (nom. inval.): 60.48 s-1 for methanol (pH 7.5, 30°C) [Mangkorn 2018]; 93.83 s-1 for 1-propanol (pH 7.5, 30°C) [Mangkorn 2018]; 103.9 s-1 for ethanol (pH 7.5, 30°C) [Mangkorn 2018]
kcat/KM in Ogataea thermomethanolica (nom. inval.): 3.8 mM-1 s-1 for 1-propanol (pH 7.5, 30°C) [Mangkorn 2018]; 19.2 mM-1 s-1 for ethanol (pH 7.5, 30°C) [Mangkorn 2018]; 227.3 mM-1 s-1 for methanol (pH 7.5, 30°C) [Mangkorn 2018]
Specific activity in Ogataea thermomethanolica (nom. inval.): 15.34 µmol/min/mg (pH 7.5, 30°C, substrate methanol) [Mangkorn 2018]
pH optimum in Ogataea thermomethanolica (nom. inval.): 8 (immobilized enzyme) [Mangkorn 2019]; 9 [Mangkorn 2018]
pH range in Ogataea thermomethanolica (nom. inval.): 6-9 (more than 75% of maximum activity, immobilized enzyme) [Mangkorn 2019]; 6-8 (more than 60% of maximum activity) [Mangkorn 2018]
Temperature optimum in Ogataea thermomethanolica (nom. inval.): 55 °C (immobilized enzyme) [Mangkorn 2019]; 50 °C [Mangkorn 2018]
Temperature range in Ogataea thermomethanolica (nom. inval.): 60 °C (60% of maximum activity, immobilized enzyme) [Mangkorn 2019]
Thermal stability in Ogataea thermomethanolica (nom. inval.): 45 °C (24 h, more than 65% reisudal activity, immobilized enzyme. The free AOX retains only 15% activity) [Mangkorn 2019]; presence of alginic acid (0.35%) enhances thermal stability, resulting in 72% increase in its half-life at 40°C under the operational conditions [Mangkorn 2018]; 40 °C (6 h, 40% residual activity) [Mangkorn 2018]
Purification in Ogataea thermomethanolica (nom. inval.): using a DEAE-sepharose column [Mangkorn 2019]; single step chromatographic separation on a DEAE-Sepharose column [Mangkorn 2018]
Application in Ogataea thermomethanolica (nom. inval.): synthesis (when covalently immobilized onto barium ferrite (BaFe12O19) magnetic microparticles, an immobilization efficiency of 71.0 % and catalytic activity of 34.6 U/g can be obtained. The immobilized OthAOX works optimally at 55°C and pH 8.0. More than 65% of the initial immobilized enzyme activity is retained after 24 h pre-incubation at 45°C. The immobilized enzyme shows a greater catalytic efficiency for oxidation of methanol and ethanol than free enzyme and can be recovered by magnetization and recycled for at least three consecutive batches, after which 70% activity remains) [Mangkorn 2019]

Protein in Ogataea methanolica: isoforms Mod1, Mod2, Mod2 is more adapted to methylotropic growth with high methanol concentration up to 3% than Mod1 [Nakagawa 2002]; genes AUG1 or MOD1 and AUG2 or MOD2 [Ozimek 2005]; MOD2 (Q9UVU1), MOD1 (Q9UVU2) [Ito 2007]; 9 isozymes, strains 616 and MH4-1032 [Leonovich 2009]
Natural substrates and products in Ogataea methanolica: methanol + O2 -> formaldehyde + H2O2 [Ozimek 2005]; the enzyme is the key enzyme of methanol metabolism in methylotrophic yeast species, overview [Ozimek 2005]; AOD isozymes and second AOD genes distribute widely in several methylotrophic yeasts in the natural environment, and second AOD genes may have evolved as methylotrophic genes that can adapt to the environmental conditions of higher methanol concentrations [Ito 2007]; ethanol + O2 -> acetaldehyde + H2O2 [Leonovich 2009]; correlation of activity of peroxisomal catalase and AO isogenic form 1 under different conditions reveal common regulatory elements for genes AUG2 and CTA1 [Leonovich 2009]
Cofactors in Ogataea methanolica: FAD (one prosthetic group per subunit, a flavoprotein, fine tuning of the enzyme activity may be regulated via modifications of the cofactor FAD, one of these mechanisms involves the autoconversion of the naturally occurring FAD moiety to the modified form, i.e. mFAD or a-FAD) [Ozimek 2005]
Activators (+) in Ogataea methanolica: methanol (induces enzyme expression at 3%) [Leonovich 2009]
Function in Ogataea methanolica: physiological function (the peroxisomal enzyme alcohol oxidase plays key role in methanol dissimilation in yeast) [Leonovich 2009]
Localisation in Ogataea methanolica: peroxisome [Ozimek 2005, Leonovich 2009]
Source tissue in Ogataea methanolica: schematic overview of the biosynthetic pathway of the enzyme [Ozimek 2005]
Variants in Ogataea methanolica: strain lacking isoform Mod1, severe growth inhibition on 0.1% methanol, growth is restored with increase in methanol concentration [Nakagawa 2002]; two mutant strains possess defects in genes MTH1 and MTH2, which result in the inability to assimilate methanol as a sole carbon source and increased activity of alcohol oxidase, AO. The mutant mth1 possesses a dominant formation of AO isoform with electrophoretic mobility which is typical for isogenic form 9, the product of the AUG2 gene, and a decreased level of peroxisomal catalase, phenotypes, overview [Leonovich 2009]
Subunits in Ogataea methanolica: octamer [Ozimek 2005, Leonovich 2009]
Molecular weight in Ogataea methanolica: 600000 Da (about) [Ozimek 2005]
pH optimum in Ogataea methanolica: 7.5 (assay at) [Leonovich 2009]
Temperature optimum in Ogataea methanolica: 25 °C (assay at) [Leonovich 2009]
Cloning in Ogataea methanolica: AUG, MOD1, and AUG, MOD2 of Pichia methanolica are genes encoding AO, the AUG2 gene encodes one of the subunits of the alcohol oxodase and the catalase CTA1 of the organism. Genotyping of isozymes in different strains, overview [Leonovich 2009]
Application in Ogataea methanolica: analysis (AOD gene and isozyme structure may be used as a basis for reclassification of the methylotrophic yeasts) [Ito 2007]
Names used in Ogataea methanolica: Mod1p [Ozimek 2005]; Mod2p [Ozimek 2005]; alcohol oxidase 1 [Ito 2007]; alcohol oxidase 2 [Ito 2007]; AOd [Ito 2007]

Protein in Cornu aspersum: studied in [Grewal 2000]
Substrates and products in Cornu aspersum: 1-octanol + O2 -> n-octanal + H2O2 [Grewal 2000]; 4-hepten-1-ol + O2 -> 4-hepten-1-al + H2O [Grewal 2000]; 4-nonen-1-ol + O2 -> 4-nonen-1-al + H2O2 [Grewal 2000]; decanol + O2 -> decanal + H2O2 [Grewal 2000]; dodecanol + O2 -> dodecanal + H2O2 [Grewal 2000]; hexadecanol + O2 -> hexadecanal + H2O2 [Grewal 2000]; methanol + O2 -> formaldehyde + H2O2 [Grewal 2000]; n-butanol + O2 -> n-butanal + H2O2 [Grewal 2000]; n-hexanol + O2 -> n-hexanal + H2O2 [Grewal 2000]; n-propanol + O2 -> n-propanal + H2O2 [Grewal 2000]; tetradecanol + O2 -> tetradecanal + H2O2 [Grewal 2000]
KM in Cornu aspersum: 0.0032 mM for Octanol [Grewal 2000]; 0.0056 mM for Tetradecanol [Grewal 2000]; 0.018 mM for Decanol [Grewal 2000]; 0.023 mM for hexadecanol [Grewal 2000]; 0.029 mM for Hexanol [Grewal 2000]; 0.038 mM for Dodecanol [Grewal 2000]; 0.067 mM for Propanol [Grewal 2000]; 0.075 mM for butanol [Grewal 2000]; 0.18 mM for 4-hepten-1-ol [Grewal 2000]; 0.42 mM for 4-nonen-1-ol [Grewal 2000]
Localisation in Cornu aspersum: endoplasmic reticulum [Grewal 2000]; membrane [Grewal 2000]
Source tissue in Cornu aspersum: digestive gland [Grewal 2000]

Protein in Paecilomyces variotii: isolated as a formaldehyde-resistant fungus from wastewater containing formaldehyde [Kondo 2008]
Substrates and products in Paecilomyces variotii: ethanol + O2 -> acetaldehyde + H2O2 (106% of the activity with methanol) [Kondo 2008]; formaldehyde + O2 -> formic acid + H2O2 (28% of the activity with methanol) [Kondo 2008]; methanol + O2 -> formaldehyde + H2O2 [Kondo 2008]; n-propanol + O2 -> n-propanal + H2O2 (33% of the activity with methanol) [Kondo 2008]
Cofactors in Paecilomyces variotii: flavin (noncovalently bound flavin different from FAD, FMN, and riboflavin) [Kondo 2008]
Activators (+) in Paecilomyces variotii: 1,10-phenanthroline (1 mM, 1.25fold activation) [Kondo 2008]; iodoacetamide (1 mM, 1.3fold activation) [Kondo 2008]
Inhibitors (-) in Paecilomyces variotii: 4-chloromercuribenzoate (0.1 mM, 31% inhibition) [Kondo 2008]; HgCl2 (1 mM, 44% inhibition) [Kondo 2008]
KM in Paecilomyces variotii: 1.9 mM for methanol [Kondo 2008]; 3.8 mM for ethanol [Kondo 2008]; 4.9 mM for formaldehyde [Kondo 2008]
Specific activity in Paecilomyces variotii: 1.42 µmol/min/mg [Kondo 2008]
Subunits in Paecilomyces variotii: hexamer (6 * 73000, SDS-PAGE) [Kondo 2008]
Molecular weight in Paecilomyces variotii: 73000 Da (6 * 73000, SDS-PAGE) [Kondo 2008]; 450000 Da (gel filtration) [Kondo 2008]
pH optimum in Paecilomyces variotii: 6-10 [Kondo 2008]
pH stability in Paecilomyces variotii: 5-10 (stable) [Kondo 2008]
Thermal stability in Paecilomyces variotii: 50 °C (30 min, enzyme retains full activity) [Kondo 2008]; 60 °C (30 min, enzyme is almost completely inactivated) [Kondo 2008]

Protein in Pichia putida: studied in [Gvozdev 2010]
Substrates and products in Pichia putida: ethanol + O2 -> acetaldehyde + H2O2 (92% activity compared to methanol) [Gvozdev 2010]; formaldehyde + O2 -> formate + H2O2 (35% activity compared to methanol) [Gvozdev 2010]; methanol + O2 -> formaldehyde + H2O2 (100% activity) [Gvozdev 2010]; n-butanol + O2 -> n-butanal + H2O2 (40% activity compared to methanol) [Gvozdev 2010]; n-pentanol + O2 -> n-pentanal + H2O2 (3% activity compared to methanol) [Gvozdev 2010]; n-propanol + O2 -> n-propanal + H2O2 (75% activity compared to methanol) [Gvozdev 2010]
Cofactors in Pichia putida: FAD (each subunit includes one molecule of FAD) [Gvozdev 2010]
Inhibitors (-) in Pichia putida: 5,5'-dithiobis(2-nitrobenzoate) (complete inhibition at molar excess of reagents in relation to alcohol oxidase 20:1) [Gvozdev 2010]; p-chloromercuribenzoate (complete inhibition at molar excess of reagents in relation to alcohol oxidase 20:1) [Gvozdev 2010]
Subunits in Pichia putida: homooctamer (8 * 74000, SDS-PAGE) [Gvozdev 2010]
Molecular weight in Pichia putida: 74000 Da (8 * 74000, SDS-PAGE) [Gvozdev 2010]; 580000 Da (analytical ultracentrifugation) [Gvozdev 2010]; 590000 Da (gel filtration) [Gvozdev 2010]
pH optimum in Pichia putida: 8.5-9 [Gvozdev 2010]
Thermal stability in Pichia putida: 20-60 °C (10% loss of activity at 20°C after 24 h, complete loss of activity after 10 min at 60°C) [Gvozdev 2010]
Stability in Pichia putida: the enzyme has increased stability in phosphate-citrate buffer and low stability in Tris-HCl and phosphate buffers. Its stability is increased 10fold in the presence of sucrose, mannitol, polyethylene glycol, polyvinyl alcohol, polyvinylpyrrolidone, and EDTA. Sucrose at 50% concentration (w/v) enhances stability of the enzyme 10fold at 50°C [Gvozdev 2010]
Storage in Pichia putida: -20 to -80°C, 0.02 M phosphate-citrate buffer, pH 8-9, in presence of 30-50% (w/v) sucrose, 4 years, no loss of activity [Gvozdev 2010]
Purification in Pichia putida: ammonium sulfate precipitation, DEAE-cellulose column chromatography, Sepharose 2B column chromatography, and Sephadex G-25 gel filtration [Gvozdev 2010]
Names used in Pichia putida: alcohol:dioxygen-oxidoreductase [Gvozdev 2010]

Protein in Colletotrichum graminicola: GLRG_05590 (E3QHV8) (M1.001) [Ribeaucourt 2021]
Substrates and products in Colletotrichum graminicola: 1-decanol + O2 -> decanal + H2O2 [Ribeaucourt 2021]; 1-heptanol + O2 -> heptanal + H2O2 [Ribeaucourt 2021]; 1-hexanol + O2 -> hexanal + H2O2 [Ribeaucourt 2021]; 1-octanol + O2 -> octanal + H2O2 [Ribeaucourt 2021]
KM in Colletotrichum graminicola: 0.12 mM for 1-Decanol (pH 8, 23°C) [Ribeaucourt 2021]; 0.14 mM for 1-Octanol (pH 8, 23°C) [Ribeaucourt 2021]; 0.19 mM for 1-Heptanol (pH 8, 23°C) [Ribeaucourt 2021]
kcat in Colletotrichum graminicola: 84.4 s-1 for 1-Octanol (pH 8, 23°C) [Ribeaucourt 2021]; 85.8 s-1 for 1-Heptanol (pH 8, 23°C) [Ribeaucourt 2021]; 87.5 s-1 for 1-Decanol (pH 8, 23°C) [Ribeaucourt 2021]
kcat/KM in Colletotrichum graminicola: 452 mM-1 s-1 for 1-Heptanol (pH 8, 23°C) [Ribeaucourt 2021]; 603 mM-1 s-1 for 1-Octanol (pH 8, 23°C) [Ribeaucourt 2021]; 729 mM-1 s-1 for 1-Decanol (pH 8, 23°C) [Ribeaucourt 2021]
Function in Colletotrichum graminicola: metabolism (an overoxidation step occurs leading to the production of carboxylic acid for some aliphatic aldehydes and benzaldehyde derivatives. The partition between aldehyde and acid products varies upon substrate properties (chain length and propensity to form geminal-diols) and enzyme specificity and can be tuned by controlling the reaction conditions. No oxidation is observed with hexanal, whereas C8 and C10 aldehydes are partially oxidized to the corresponding carboxylic acid after 16 h of incubation) [Ribeaucourt 2021]
Cloning in Colletotrichum graminicola: expression in Pichia pastoris [Ribeaucourt 2021]
Names used in Colletotrichum graminicola: AlcOx [Ribeaucourt 2021]; GLRG_05590 [Ribeaucourt 2021]

Protein in Ochrobactrum sp. AIU 033: studied in [Matsumura 2019]
Substrates and products in Ochrobactrum sp. AIU 033: 1-butanol + O2 -> butanal + H2O2 [Matsumura 2019]; 1-hexanol + O2 -> hexanal + H2O2 [Matsumura 2019]; 1-octanol + O2 -> octanal + H2O2 [Matsumura 2019]; 1-pentanol + O2 -> pentanal + H2O2 [Matsumura 2019]; 1-propanol + O2 -> propanal + H2O2 [Matsumura 2019]; ethanol + O2 -> acetaldehyde + H2O2 [Matsumura 2019]; enzyme also catalyzes the oxidation of glycolate to glyoxylate, reaction of EC 1.1.3.15. No substrate: glyoxylate [Matsumura 2019]
Localisation in Ochrobactrum sp. AIU 033: periplasm (recombinant protein in Escherichia coli) [Matsumura 2019]
Subunits in Ochrobactrum sp. AIU 033: x * 52000, alpha-subunit, x * 14000, beta-subunit, SDS-PAGE [Matsumura 2019]
pH stability in Ochrobactrum sp. AIU 033: 5-6 (20 min, 25°C, more than 80% residual activity, recombinant protein) [Matsumura 2019]
Thermal stability in Ochrobactrum sp. AIU 033: 30 °C (20 min, more than 80% residual activity, recombinant protein) [Matsumura 2019]; 50 °C (20 min, more than 40% residual activity for recombinant protein, complete loss of activity for native protein) [Matsumura 2019]
Cloning in Ochrobactrum sp. AIU 033: expression in Escherichia coli. The OcAOD productivity of the recombinant E. coli is 24fold higher than that of Ochrobactrum sp. AIU 033, and it is further enhanced by 1.2 times by the coexpression of additional tatABC from E. coli BL21 [Matsumura 2019]

Protein in Aspergillus terreus MTCC 6324: studied in [Kumar 2006, Kumar 2009, Virk 2013]
Substrates and products in Aspergillus terreus MTCC 6324: methanol + O2 -> formaldehyde + H2O2 [Kumar 2006, Virk 2013]; substrate specificity dependent on growth substrate, overview [Kumar 2006]; (R)-2-octanol + O2 -> octan-2-one + H2O2 [Kumar 2009]; 3-phenylpropan-1-ol + O2 -> 3-phenylpropanal + H2O2 [Kumar 2009]; substrate specificity of native, intermediate dissociated protein and re-associated protein, overview [Kumar 2009]; n-dodecanol + O2 -> n-dodecanal + H2O2 [Kumar 2009]; n-heptanol + O2 -> n-heptanal + H2O2 [Kumar 2009]; 1-undecanol + O2 -> undecanal + H2O2 [Virk 2013]; 2-dodecanol + O2 -> dodecan-2-one + H2O2 [Virk 2013]; butan-1-ol + O2 -> n-butanal + H2O2 [Virk 2013]; n-heptanol + O2 -> heptanal + H2O2 [Virk 2013]

Protein in Komagataella phaffii: AOX1 (P04842) [Cajnko 2020]; AOX1 (F2QY27) [Portela 2018]; studied in [Ruff 2017, Yang 2021, Buchholz-Afari 2019]
Substrates and products in Komagataella phaffii: enzyme is able to oxidize 5-(hydroxymethyl)furfural, yielding furan-2,5-dicarbaldehyde, reaction of EC 1.1.3.47 [Cajnko 2020]
Source tissue in Komagataella phaffii: commercial preparation [Yang 2021, Buchholz-Afari 2019]
Thermal stability in Komagataella phaffii: there are two fractions of AOx with different thermal stability. High hydrostatic pressure increases the activity of the heat labile (L) + resistant (R) combined fractions but not of the R fraction alone. The activity of the L + R fractions increases 2.4fold at 160 MPa and 30°C compared to the activity at 0.1 MPa. At higher temperatures, the increase in activity with pressure is greater due to the combined stabilization and activation effects. The reaction rate of the R fraction at 50 °C is 17.9 or 17.7 microM min-1 at 80 or 160 MPa, respectively, and is not significantly different from the activity of the L + R fractions under the same conditions (18.4 micro min-1) [Yang 2021]; in a commercial preparation, one of AOX's isozymes is more resistant to thermal inactivation at atmospheric or high pressures. The resistant fraction is 4-34 times more stable than the labile fraction. High hydrostatic pressure stabilizes AOX against thermal inactivation. A 14fold stabilization is observed at 49.4°C for the labile fraction at 200 MPa relative to atmospheric pressure. The activation energy of inactivation at 40-160 MPa ranges from 95 to 184 kJ per mol for the resistant fraction and from 232 to 402 kJ per mol for the labile fraction [Buchholz-Afari 2019]
Application in Komagataella phaffii: synthesis (the combination of alcohol oxidase and catalase is most effective in converting over 97% 5-hydroxymethylfurfural to 2,5-diformylfuran in 72 h) [Cajnko 2020]; biotechnology (in the core promoter and 5' untranslated region of the gene, mutations in the TATA box motif, regions downstream of the transcription start site or next to the start codon in the 5' UTR have a significant effect on expression. Mutations in most other regions are tolerated. These neutral core promoter positions, not affecting expression, can be exploited to introduce extrinsic sequence elements such as cloning sites and bacterial promoters) [Portela 2018]; analysis (fabrication of a self-powered ethanol biosensor comprising a beta-NAD+-dependent alcohol dehydrogenase bioanode and a bienzymatic alcohol oxidase and horseradish peroxidase biocathode. beta-NAD+ is regenerated by means of a toluidine blue modified redox polymer. The biofuel cell exhibits an open-circuit voltage of approximately 660 mV and can be used as self-powered device for the determination of the ethanol content in liquor) [Ruff 2017]
Names used in Komagataella phaffii: AOX1 [Cajnko 2020, Portela 2018]; AOX [Ruff 2017]

References:
[Yamada 1979] Yamada, H.; Shin, K.C.; Kato, N.; Shimizu, S.; Tani, Y. Purification and characterization of alcohol oxidase from Candida 25-A (1979), Agric. Biol. Chem., 43, 877-878.
[Grewal 2000] Grewal, N.; Parveen, Z.; Large, A.; Perry, C.; Connock, M. Gastropod mollusc aliphatic alcohol oxidase: subcellular localisation and properties (2000), Comp. Biochem. Physiol. B, 125, 543-554.
[Nakagawa 2002] Nakagawa, T.; Mizumura, T.; Mukaiyama, H.; Miyaji, T.; Yurimoto, H.; Kato, N.; Sakai, Y.; Tomizuka, N. Physiological role of the second alcohol oxidase gene MOD2 in the methylotrophic growth of Pichia methanolica (2002), Yeast, 19, 1067-1073.
[Kumar 2006] Kumar, A.K.; Goswami, P. Functional characterization of alcohol oxidases from Aspergillus terreus MTCC 6324 (2006), Appl. Microbiol. Biotechnol., 72, 906-911.
[Ozimek 2005] Ozimek, P.; Veenhuis, M.; van der Klei, I.J. Alcohol oxidase: a complex peroxisomal, oligomeric flavoprotein (2005), FEMS Yeast Res., 5, 975-983.
[Daniel 2007] Daniel, G.; Volc, J.; Filonova, L.; Plihal, O.; Kubatova, E.; Halada, P. Characteristics of Gloeophyllum trabeum alcohol oxidase, an extracellular source of H2O2 in brown rot decay of wood (2007), Appl. Environ. Microbiol., 73, 6241-6253.
[Kondo 2008] Kondo, T.; Morikawa, Y.; Hayashi, N. Purification and characterization of alcohol oxidase from Paecilomyces variotii isolated as a formaldehyde-resistant fungus (2008), Appl. Microbiol. Biotechnol., 77, 995-1002.
[Ito 2007] Ito, T.; Fujimura, S.; Uchino, M.; Tanaka, N.; Matsufuji, Y.; Miyaji, T.; Takano, K.; Nakagawa, T.; Tomizuka, N. Distribution, diversity and regulation of alcohol oxidase isozymes, and phylogenetic relationships of methylotrophic yeasts (2007), Yeast, 24, 523-532.
[Leonovich 2009] Leonovich, O.; Kurales, Y.; Dutova, T.; Isakova, E.; Deryabina, Y.; Rabinovich, Y. The regulation of peroxisomal matrix enzymes (alcohol oxidase and catalase) formation by the product of the gene Mth1 in methylotrophic yeast Pichia methanolica (2009), Appl. Biochem. Microbiol., 45, 137-142.
[Kumar 2009] Kumar, A.K.; Goswami, P. Dissociation and reconstitution studies of a broad substrate specific multimeric alcohol oxidase protein produced by Aspergillus terreus (2009), J. Biochem., 145, 259-265.
[Gvozdev 2010] Gvozdev, A.R.; Tukhvatullin, I.A.; Gvozdev, R.I. Purification and properties of alcohol oxidase from Pichia putida (2010), Biochemistry (Moscow), 75, 242-248.
[Jadhav 2009] Jadhav, U.; Dawkar, V.; Tamboli, D.; Govindwar, S. Purification and characterization of veratryl alcohol oxidase from Comamonas sp. UVS and its role in decolorization of textile dyes (2009), Biotechnol. Bioprocess Eng., 14, 369-376.
[Virk 2013] Virk, S.; Baruah, V.; Goswami, P. Giant vesicles as encapsulating matrix for stabilizing alcohol oxidase and as container for coupled enzymatic reactions (2013), Artif. Cells Nanomed. Biotechnol., 41, 255-258.
[Ribeaucourt 2021] Ribeaucourt, D.; Bissaro, B.; Guallar, V.; Yemloul, M.; Haon, M.; Grisel, S.; Alphand, V.; Brumer, H.; Lambert, F.; Berrin, J.; Lafond, M. Comprehensive insights into the production of long chain aliphatic aldehydes using a copper-radical alcohol oxidase as biocatalyst (2021), ACS Sust. Chem. Eng., 9, 4411-4421 .
[Cajnko 2020] Cajnko, M.; Novak, U.; Grilc, M.; Likozar, B. Enzymatic conversion reactions of 5-hydroxymethylfurfural (HMF) to bio-based 2,5-diformylfuran (DFF) and 2,5-furandicarboxylic acid (FDCA) with air Mechanisms, pathways and synthesis selectivity (2020), Biotechnol. Biofuels, 13, 66 .
[Portela 2018] Portela, R.M.C.; Vogl, T.; Ebner, K.; Oliveira, R.; Glieder, A. Pichia pastoris alcohol oxidase 1 (AOX1) core promoter engineering by high resolution systematic mutagenesis (2018), Biotechnol. J., 13, e1700340 .
[Ruff 2017] Ruff, A.; Pinyou, P.; Nolten, M.; Conzuelo, F.; Schuhmann, W. A self-powered ethanol biosensor (2017), ChemElectroChem, 4, 890-897 .
[Yang 2021] Yang, D.; Reyes-De-Corcuera, J. Increased activity of alcohol oxidase at high hydrostatic pressure (2021), Enzyme Microb. Technol., 145, 109751 .
[Mangkorn 2019] Mangkorn, N.; Kanokratana, P.; Roongsawang, N.; Laobuthee, A.; Laosiripojana, N.; Champreda, V. Synthesis and characterization of Ogataea thermomethanolica alcohol oxidase immobilized on barium ferrite magnetic microparticles (2019), J. Biosci. Bioeng., 127, 265-272 .
[Matsumura 2019] Matsumura, K.; Yamada, M.; Yamashita, T.; Muto, H.; Nishiyama, K.I.; Shimoi, H.; Isobe, K. Expression of alcohol oxidase gene from Ochrobactrum sp. AIU 033 in recombinant Escherichia coli through the twin-arginine translocation pathway (2019), J. Biosci. Bioeng., 128, 13-21 .
[Buchholz-Afari 2019] Buchholz-Afari, M.; Halalipour, A.; Yang, D.; Reyes-De-Corcuera, J. Increased stability of alcohol oxidase under high hydrostatic pressure (2019), J. Food Eng., 246, 95-101 .
[Mangkorn 2018] Mangkorn, N.; Kanokratana, P.; Roongsawang, N.; Laosiripojana, N.; Champreda, V. Purification, characterization, and stabilization of alcohol oxidase from Ogataea thermomethanolica (2018), Protein Expr. Purif., 150, 26-32 .